Prestrychnine <=> Isostrychnine + CO2 + H2O
KEGG reaction R13337

Equation:
Prestrychnine <=> Isostrychnine + CO2 + H2O

Compounds:
  H2O (C00001, H2O)
  CO2 (C00011, CO2)
  Prestrychnine (C22927, C22H24N2O5)
  Isostrychnine (C22928)

Pathways:
  Indole alkaloid biosynthesis (map00901)

Comment:
  spontaneous

References:
  Hong B et al. Biosynthesis of strychnine. Nature 607:617-622 (2022) PMID:35794473
